iJN746: Gluconeogenesis
Organism: Pseudomonas putida KT2440
9 reactions and 11 genes.

1. Acetyl-CoA synthetase (ACS), EC 6.2.1.1
   Acetate + ATP + Coenzyme A ⇌ Acetyl-CoA + AMP + Diphosphate  (cytosol)
   Genes: acsA or acsB
   Rhea 23179, 23178; KEGG R00235; MetaNetX MNXR95413

2. Pyruvate dehydrogenase (dihydrolipoamide) reversible (PDHbr), EC 2.3.1.168, 2.3.1.12
   S-Acetyldihydrolipoamide + Coenzyme A ⇌ Acetyl-CoA + Dihydrolipoamide  (cytosol)
   Genes: aceF
   MetaNetX MNXR102430

3. Enolase (ENO), EC 4.2.1.11
   D-Glycerate 2-phosphate ⇌ H2O + Phosphoenolpyruvate  (cytosol)
   Genes: eno
   Rhea 10166, 10165; KEGG R00658; MetaNetX MNXR97932

4. Pyruvate kinase (PYK), EC 2.7.1.40
   ADP + H+ + Phosphoenolpyruvate → ATP + Pyruvate  (cytosol)
   Genes: pykF or pykA
   Rhea 18160, 18159; KEGG R00200; MetaNetX MNXR103371

5. Pyruvate dehydrogenase (lipoamide) (PDHa), EC 1.2.4.1
   H+ + Lipoamide + Pyruvate → S-Acetyldihydrolipoamide + CO2  (cytosol)
   Genes: aceE
   MetaNetX MNXR102427

6. Phosphoglycerate mutase (PGM), EC 5.4.2.1, 5.4.2.11, 5.4.2.12
   D-Glycerate 2-phosphate ⇌ 3-Phospho-D-glycerate  (cytosol)
   Genes: pgm
   Rhea 15902, 15903; KEGG R01518; MetaNetX MNXR102547

7. Phosphoglycerate kinase (PGK), EC 2.7.2.3
   3-Phospho-D-glycerate + ATP ⇌ 3-Phospho-D-glyceroyl phosphate + ADP  (cytosol)
   Genes: pgk
   Rhea 14801, 14804; KEGG R01512; MetaNetX MNXR102538

8. Glyceraldehyde-3-phosphate dehydrogenase (GAPD), EC 1.2.1.12, 1.2.1.59
   Glyceraldehyde 3-phosphate + Nicotinamide adenine dinucleotide + Phosphate ⇌ 3-Phospho-D-glyceroyl phosphate + H+ + Nicotinamide adenine dinucleotide - reduced  (cytosol)
   Genes: gap-1
   Rhea 10303, 10300; KEGG R01061; MetaNetX MNXR100040

9. Triose-phosphate isomerase (TPI), EC 5.3.1.1
   Dihydroxyacetone phosphate ⇌ Glyceraldehyde 3-phosphate  (cytosol)
   Genes: tpiA
   Rhea 18587, 18588; KEGG R01015; MetaNetX MNXR104918

Genes: acsA, acsB, eno, gap-1, pgk, pgm, aceE, aceF, pykF, pykA, tpiA